Good and the Bad: Monocytes’ and Macrophages’ Diverse Functions in Inflammation
The Good and the Bad: Monocytes’ and Macrophages’ Diverse Functions in Inflammation. Judith Austermann, et al. Cells. 2022 Jun;11(12):1979. PMC9222172, F3

S100A8 and S100A9 are well known ligands of TLR4 and induce the expression of proinflammatory cytokines and type I interferons in monocytes and macrophages. Therefore, they function as amplifiers of phagocyte activation during the early hyper-inflammatory state of SIRS. However, long-term stimulation with S100A8/S100A9 has a regulatory role in promoting phagocyte hypo-responsiveness to subsequent inflammatory stimulation. It was shown that prolonged stimulation with low doses of S100A8 and S100A9 leads to an activation of the phosphatidylinositol 3-kinase/AKT/GSK-3β pathway which interferes with the NF-κB–driven expression of proinflammatory cytokines. This inhibition of cytokine production is further enhanced by secondary IL-10 triggered activation of STAT3 and BCL-3.

Possible Homo sapiens genes, matched automatically to the figure's text: IL10, STAT3, BCL3, TLR4, TIRAP, MYD88, IRF3
